MNXR182168: pyruvic (cytochrome b1) dehydrogenase

Reaction: ubiquinol-10 (MNXM1108515) + CO2 (MNXM13) + acetate (MNXM26) = ubiquinone-10 (MNXM1364539) + pyruvate (MNXM23) + H2O (WATER)
Mass and charge balanced.
EC numbers: 1.2.5.1 (pyruvate dehydrogenase (quinone))

The same reaction in each source database:
- ModelSEED rxn37077 (pyruvic (cytochrome b1) dehydrogenase; RXN-11496.c.metaexp.CPD-9958_UBIQUINONE-10; pyruvate dehydrogenase; pyruvate dehydrogenase (cytochrome) (incorrect); pyruvate dehydrogenase (quinone); pyruvate oxidase (ambiguous); pyruvate:ubiquinone oxidoreductase; pyruvate:ubiquinone-8-oxidoreductase; pyruvic dehydrogenase): H2O + Pyruvate + Ubidecarenone = CO2 + Acetate + ubiquinol(10)
- ModelSEED rxn37080 (pyruvic (cytochrome b1) dehydrogenase; RXN-11496.p.metaexp.CPD-9958_UBIQUINONE-10; pyruvate dehydrogenase; pyruvate dehydrogenase (cytochrome) (incorrect); pyruvate dehydrogenase (quinone); pyruvate oxidase (ambiguous); pyruvate:ubiquinone oxidoreductase; pyruvate:ubiquinone-8-oxidoreductase; pyruvic dehydrogenase): H2O + Pyruvate + Ubidecarenone = CO2 + Acetate + ubiquinol(10)
